Pathway: tricarboxylic acid cycle
Organism: Burkholderia pseudomallei (strain 668)

Class: Carbohydrate metabolism

Sub-pathway: succinate from succinyl-CoA (ligase route)
Step 1 of 1: Succinate--CoA ligase [ADP-forming] subunit beta, gene sucC (BURPS668_0813), UniProt A3N693, EC 6.2.1.5
  succinyl-CoA + ADP + phosphate => succinate + ATP + CoA [RHEA:17661]
  succinyl-CoA + GDP + phosphate => GTP + succinate + CoA [RHEA:22120]
  Cofactors: Mg(2+)
  Function: Succinyl-CoA synthetase functions in the citric acid cycle (TCA), coupling the hydrolysis of succinyl-CoA to the synthesis of either ATP or GTP and thus represents the only step of substrate-level phosphorylation in the TCA. The beta subunit provides nucleotide specificity of the enzyme and binds the substrate succinate, while the binding sites for coenzyme A and phosphate are found in the alpha subunit.
  Evidence for the pathway: by sequence model
